yneEF
Bacillus subtilis 168, DBTBS 4.1

Genes
Genes Synonyms Direction Genome position Function COG ID
yneE yoxF + 1922017..1922463

 
yneF yoxG + 1922549..1922767 COG3763S

Operon evidence: Genome analysis
Reference: Schiott T, et al. (1997)

Promoters

Binding factor Regulation Location Absolute position Binding seq.(cis-element) Experimental evidence
Spo0A Positive ND ND ND Molle V, et al. (2003): GS CH

Terminator

Terminator sequence Absolute position Position from stop codon Free energy [kcal/mol] Downstream of
AAAAAACCCTTATACGGGTTTTTTATTTTGCAAT
     >>>>      <<<<
1922813..1922826
46..59
-6.4
yneF
